RN7SKP26 (Homo sapiens): relations recorded in Comparative Toxicogenomics Database

RN7SKP26 is affected by S-(1,2-dichlorovinyl)-L-cysteine [PMID 35811015]; lipopolysaccharide [PMID 35811015].